High-Throughput Proteomic Analysis of Human Dermal Fibroblast Response to Different Blood Derivatives: Autologous Topical Serum Derived from Plasma Rich in Growth Factors (PRGF) versus Leukocyte- and Platelet-Rich Plasma (L-PRP)
High-Throughput Proteomic Analysis of Human Dermal Fibroblast Response to Different Blood Derivatives: Autologous Topical Serum Derived from Plasma Rich in Growth Factors (PRGF) versus Leukocyte- and Platelet-Rich Plasma (L-PRP). Eduardo Anitua, et al. Biomolecules. 2022 Jul;12(7):1002. PMC9313262, F4

Ingenuity Pathway Analysis (IPA) of deregulated proteins related to the axis of epidermal growth factor (EGF) and EGF receptor (EGFR) in human dermal fibroblasts (HDFs) treated with Endoret serum (ES) extract. (A) The IPA upstream regulator analysis suggests that several HDF proteins deregulated with the ES treatment were related to the activation by EGF. (B) IPA downstream analysis also showed that numerous deregulated proteins were associated with an induction of the proliferation of fibroblasts. (C) Overall, when the upstream and downstream processes were correlated, a relationship between the EGF–EGFR axis and proliferation of HDFs treated with ES was found.

Candidate Homo sapiens genes, from OCR of the figure and alias matching: VIM, TPM1, STAT1, SOD1, CCDC80, SERPINE1, CCND1, PPAT, TOP1, CRK, PLAUR, NPM1, HMGCS1, ITCH, DCN, DKK1, FNDC3B, GRN, MAP2K3, ITGA2, MTA2
